iMM1415: Fatty acid oxidation
Organism: Mus musculus
29 reactions and 5 genes.

- CoA + 4,8 dimethylnonanoyl-CoA + H2O + NAD+ → Acetyl-CoA + 2,6 dimethylheptanoyl-CoA + H+ + NADH in the mitochondria. Beta oxidation of long chain fatty acid, encoded by Acadm. MetaNetX MNXR99270.
- 6 CoA + 6 FAD + 6 H2O + 6 NAD+ + Tetradecanoyl-CoA (n-C14:0CoA) → 7 Acetyl-CoA + 6 FADH2 + 6 H+ + 6 NADH in the mitochondria. Beta oxidation of long chain fatty acid, encoded by Acads or Acadm. MetaNetX MNXR99281.
- 6 CoA + 6 FAD + 6 H2O + 6 NAD+ + Pentadecanoyl Coenzyme A → 6 Acetyl-CoA + 6 FADH2 + 6 H+ + 6 NADH + Propanoyl-CoA in the mitochondria. Beta oxidation of long chain fatty acid (odd chain), encoded by Acads or Acadm. MetaNetX MNXR99291.
- 4 CoA + 3 FAD + 4 H2O + Hexadecenoyl-CoA (n-C16:1CoA) + 4 NAD+ → 4 Acetyl-CoA + 3 FADH2 + 4 H+ + 4 NADH + Octanoyl-CoA (n-C8:0CoA) in the mitochondria. Beta oxidation  fatty acid, encoded by Acads or Acadm. MetaNetX MNXR99302.
- 3 CoA + 3 FAD + 3 H2O + 3 NAD+ + Octanoyl-CoA (n-C8:0CoA) → 4 Acetyl-CoA + 3 FADH2 + 3 H+ + 3 NADH in the mitochondria. Beta oxidation of med/long chain fatty acid, encoded by Acads or Acadm. MetaNetX MNXR99373.
- 7 CoA + 7 FAD + 7 H2O + Heptadecanoyl coa + 7 NAD+ → 7 Acetyl-CoA + 7 FADH2 + 7 H+ + 7 NADH + Propanoyl-CoA in the mitochondria. Beta oxidation of long chain fatty acid (odd chain), encoded by Acadm. MetaNetX MNXR99312.
- 5 CoA + 4 FAD + 5 H2O + 5 NAD+ + Trans-Octadec-2-enoyl-CoA → 5 Acetyl-CoA + 4 FADH2 + 5 H+ + 5 NADH + Octanoyl-CoA (n-C8:0CoA) in the mitochondria. Beta oxidation  fatty acid, encoded by Acads or Acadm. MetaNetX MNXR99315.
- 5 CoA + 4 FAD + 5 H2O + 5 NAD+ + Vaccenyl coenzyme A → 5 Acetyl-CoA + 4 FADH2 + 5 H+ + 5 NADH + Octanoyl-CoA (n-C8:0CoA) in the mitochondria. Beta oxidation  fatty acid, encoded by Acads or Acadm. MetaNetX MNXR99316.
- 5 CoA + 4 FAD + 5 H2O + 5 NAD+ + Octadecenoyl-CoA (n-C18:1CoA) → 5 Acetyl-CoA + 4 FADH2 + 5 H+ + 5 NADH + Octanoyl-CoA (n-C8:0CoA) in the mitochondria. Beta oxidation  fatty acid, encoded by Acadm or Acads. MetaNetX MNXR99317.
- 5 CoA + 3 FAD + 5 H2O + Linoleic coenzyme A + 5 NAD+ → 5 Acetyl-CoA + 3 FADH2 + 5 H+ + 5 NADH + Octanoyl-CoA (n-C8:0CoA) in the mitochondria. Beta oxidation of fatty acid, encoded by Acadm or Acads. MetaNetX MNXR99321.
- 5 CoA + 3 FAD + 5 H2O + Linoelaidyl coenzyme A + 5 NAD+ → 5 Acetyl-CoA + 3 FADH2 + 5 H+ + 5 NADH + Octanoyl-CoA (n-C8:0CoA) in the mitochondria. Beta oxidation of fatty acid, encoded by Acadm or Acads. MetaNetX MNXR99322.
- 5 CoA + 2 FAD + 5 H2O + Alpha-Linolenoyl-CoA + 5 NAD+ → 5 Acetyl-CoA + 2 FADH2 + 5 H+ + 5 NADH + Octanoyl-CoA (n-C8:0CoA) in the mitochondria. Beta oxidation of fatty acid, encoded by Acadm or Acads. MetaNetX MNXR99325.
- Arachidyl coenzyme A + CoA + FAD + H2O + NAD+ → Acetyl-CoA + FADH2 + H+ + NADH + Stearoyl-CoA (n-C18:0CoA) in the mitochondria. Beta oxidation of long chain fatty acid, encoded by Acads or Acadm. MetaNetX MNXR99336.
- CoA + FAD + H2O + NAD+ + Stearoyl-CoA (n-C18:0CoA) → Acetyl-CoA + FADH2 + H+ + NADH + Palmitoyl-CoA (n-C16:0CoA) in the mitochondria. Beta oxidation of long chain fatty acid, encoded by Acadm or Acadm or Acads or Acads. MetaNetX MNXR99313.
- 7 CoA + 7 FAD + 7 H2O + 7 NAD+ + Palmitoyl-CoA (n-C16:0CoA) → 8 Acetyl-CoA + 7 FADH2 + 7 H+ + 7 NADH in the mitochondria. Beta oxidation of long chain fatty acid, encoded by Acadm or Acads. MetaNetX MNXR99294.
- 4 CoA + 4 FAD + 4 H2O + 4 NAD+ + Palmitoyl-CoA (n-C16:0CoA) → 4 Acetyl-CoA + 4 FADH2 + 4 H+ + 4 NADH + Octanoyl-CoA (n-C8:0CoA) in the mitochondria. Beta oxidation of long chain fatty acid, encoded by Acads or Acadm. MetaNetX MNXR99297.
- CoA + Dihomo-gamma-linolenyl coenzyme A + FAD + H2O + NAD+ → Acetyl-CoA + FADH2 + H+ + Gamma-linolenoyl-CoA + NADH in the mitochondria. Beta oxidation of fatty acid, encoded by Acads or Acadm. MetaNetX MNXR99339.
- 5 CoA + 5 H2O + Gamma-linolenoyl-CoA + 5 NAD+ + 2 O2 → 5 Acetyl-CoA + 2 Hydrogen peroxide + 5 H+ + 5 NADH + Octanoyl-CoA (n-C8:0CoA) in the mitochondria. Beta oxidation of fatty acid, encoded by Acadm or Acads. MetaNetX MNXR99326.
- CoA + Eicosatetranoyl coenzyme A + FAD + H2O + NAD+ → Acetyl-CoA + FADH2 + H+ + NADH + Stearidonyl coenzyme A in the mitochondria. Beta oxidation  fatty acid, encoded by Acads or Acadm. MetaNetX MNXR99341.
- 5 CoA + FAD + 5 H2O + 5 NAD+ + Stearidonyl coenzyme A → 5 Acetyl-CoA + FADH2 + 5 H+ + 5 NADH + Octanoyl-CoA (n-C8:0CoA) in the mitochondria. Beta oxidation of fatty acid, encoded by Acadm or Acads. MetaNetX MNXR99330.
- Adrenyl coenzyme A + CoA + FAD + H2O + NAD+ → Acetyl-CoA + C20:4-CoA + FADH2 + H+ + NADH in the mitochondria. Beta oxidation of long chain fatty acid, encoded by Acadm or Acads. MetaNetX MNXR99349.
- C20:4-CoA + 9 CoA + 5 FAD + 9 H2O + 9 NAD+ → 10 Acetyl-CoA + 5 FADH2 + 9 H+ + 9 NADH in the mitochondria. Beta oxidation of long chain fatty acid, encoded by Acads or Acads or Acadm or Acadm. MetaNetX MNXR99340.
- 2 CoA + Docosa-4,7,10,13,16-pentaenoyl coenzyme A + 2 H2O + 2 NAD+ → 2 Acetyl-CoA + 2 H+ + Gamma-linolenoyl-CoA + 2 NADH in the mitochondria. Beta oxidation of fatty acid, encoded by Acadm or Acads. MetaNetX MNXR99351.
- CoA + Docosa-4,7,10,13,16-pentaenoyl coenzyme A + H2O + NAD+ + O2 → Acetyl-CoA + Hydrogen peroxide + H+ + NADH + Timnodonyl coenzyme A in the mitochondria. Beta oxidation of long chain fatty acid, encoded by Acads or Acadm. MetaNetX MNXR99352.
- CoA + H2O + NAD+ + Timnodonyl coenzyme A → Acetyl-CoA + H+ + NADH + Stearidonyl coenzyme A in the mitochondria. Beta oxidation of fatty acid, encoded by Acadm or Acads. MetaNetX MNXR99344.
- Cervonyl coenzyme A + 10 CoA + 4 FAD + 10 H2O + 10 NAD+ → 11 Acetyl-CoA + 4 FADH2 + 10 H+ + 10 NADH in the mitochondria. Beta oxidation of long chain fatty acid, encoded by Acads or Acadm. MetaNetX MNXR99355.
- Cervonyl coenzyme A + CoA + H2O + NAD+ → Acetyl-CoA + H+ + NADH + Timnodonyl coenzyme A in the mitochondria. Beta oxidation of long chain fatty acid, encoded by Acads or Acadm. MetaNetX MNXR99356.
- Electron transfer flavoprotein oxidized + FADH2 → Electron transfer flavoprotein reduced + FAD in the mitochondria. Electron transfer flavoprotein, encoded by (Etfb and Etfa) or (Etfb and Etfa). MetaNetX MNXR97965.
- Electron transfer flavoprotein reduced + Ubiquinone-10 → Electron transfer flavoprotein oxidized + Ubiquinol-10 in the mitochondria. Electron transfer flavoprotein-ubiquinone oxidoreductase, encoded by Etfdh. MetaNetX MNXR97966.

Genes: Etfb, Etfa, Etfdh, Acadm, Acads